Organism: Escherichia coli K-12
EC: 4.1.3.16; 4.1.2.14
Copies in the complex: 4

Function
Involved in catalytic activity. 4-hydroxy-2-oxoglutarate = pyruvate + glyoxylate.

Reactions catalysed
2-Keto-3-deoxy-6-phosphogluconic acid => D-Glyceraldehyde 3-phosphate + Pyruvic acid

Enzyme or complex: multifunctional 2-keto-3-deoxygluconate 6-phosphate aldolase and 2-keto-4-hydroxyglutarate aldolase and oxaloacetate decarboxylase (KHG/KDPG aldolase, eda, UniProt P0A955)